Organism: Homo sapiens

Steps in order, forming a cycle whose starting point here is arbitrary:

(1) ZNRF3 ubiquitinates FZD to promote its downregulation
ZNRF3 has been shown to ubiquitinate FZD4 in vivo, and inhibition of ZNRF3/RNF43 increases the protein levels of LRP6 and FZD8 at the cell surface (Hao et al, 2012; Jiang et al, 2013). Degradation of FZD and LRP is abrogated upon treatment of cells with bafilomycin A1 but not with MG132, suggesting that degradation of the receptors occurs in the lysosome. Consistent with this, mutational analysis suggests that FZD4 is multi-monoubiquitinated (Mukai et al, 2010).
N4GlycoAsn-PalmS-WNT3A:FZD:LRP5/6:ZNRF3/RNF43 [plasma membrane] + ubiquitin [cytosol] -> N4GlycoAsn-PalmS-WNT3A:ub-FZD:LRP5/6:ZNRF3/RNF43 [plasma membrane]
Enzyme or catalyst: N4GlycoAsn-PalmS-WNT3A:FZD:LRP5/6:ZNRF3/RNF43 [plasma membrane], ubiquitin protein ligase activity (EC 2.3.2.-)
Where:
  N4GlycoAsn-PalmS-WNT3A:FZD:LRP5/6:ZNRF3/RNF43 = complex of N4GlycoAsn-PalmS-WNT3A:FZD:LRP5/6, ZNRF3,RNF43
  N4GlycoAsn-PalmS-WNT3A:FZD:LRP5/6 = complex of N4GlycoAsn-PalmS WNT3A, FZD, LRP5/6
  N4GlycoAsn-PalmS WNT3A: with N4-glycosyl-L-asparagine, O-palmitoleyl-L-serine at 209
  FZD = any of FZD4, FZD8, FZD5, FZD6
  LRP5/6 = any of LRP6, LRP5
  ZNRF3,RNF43 = any of ZNRF3, RNF43
  ubiquitin = any of RPS27A(1-76), UBA52(1-76), UBB(1-76), UBB(77-152), UBB(153-228), UBC(1-76), UBC(77-152), UBC(153-228), UBC(229-304), UBC(305-380), UBC(381-456), UBC(457-532), UBC(533-608), UBC(609-684)
  N4GlycoAsn-PalmS-WNT3A:ub-FZD:LRP5/6:ZNRF3/RNF43 = complex of N4GlycoAsn-PalmS WNT3A, LRP5/6, ub-FZD, ZNRF3,RNF43
  ub-FZD = any of ub-FZD4, ub-FZD5, ub-FZD6, ub-FZD8
  ub-FZD4: with ubiquitinylated lysine
  ub-FZD5: with ubiquitinylated lysine
  ub-FZD6: with ubiquitinylated lysine
  ub-FZD8: with ubiquitinylated lysine
References, PMID: 23847203, 20495530, 22575959
Followed by: step 2

(2) USP8 deubiquitinates FZD to potentiate WNT signaling
USP8 is a deubiquitinase that enhances WNT signaling by deubiquitinating the FZD receptor and promoting its recycling to the cell surface (Mukai et al, 2010).
H2O [cytosol] + N4GlycoAsn-PalmS-WNT3A:ub-FZD:LRP5/6 [plasma membrane] -> ubiquitin [cytosol] + N4GlycoAsn-PalmS-WNT3A:FZD:LRP5/6 [plasma membrane]
Enzyme or catalyst: USP8 [cytosol], cysteine-type deubiquitinase activity (EC 3.4.19.12)
Where:
  N4GlycoAsn-PalmS-WNT3A:ub-FZD:LRP5/6 = complex of N4GlycoAsn-PalmS WNT3A, LRP5/6, ub-FZD
References, PMID: 20495530
Followed by: step 3

(3) ZNRF3,RNF43 binds the FZD:LRP5/6 receptor complex
ZNFR3 and RNF43 are plasma membrane E3 RING domain ubiquitin ligases that have been shown to ubiquitinate FZD proteins to promote their downregulation (Hao et al, 2012). Inhibition of ZNRF3 or RNF43 increases the protein level of FZD and LRP6 at the plasma membrane, and stably expressed ZNRF3 can be co-immunoprecipitated with endogenous LRP6 and FZD6 (Hao et al, 2012; Jiang et al 2013). Turnover of the LRP6 and FZD receptors appears to be regulated by multiubiquitination and is abrogated upon treatment with lysosomal inhibitors (Mukai et al, 2010).
N4GlycoAsn-PalmS-WNT3A:FZD:LRP5/6 + ZNRF3,RNF43 -> N4GlycoAsn-PalmS-WNT3A:FZD:LRP5/6:ZNRF3/RNF43
Compartment: plasma membrane
References, PMID: 23847203, 22575959, 20495530
Followed by: step 1

(4) RSPOs bind LGRs
There are four human RSpondin genes in humans whose products are secreted agonists of canonical and non-canonical WNT signaling (Kim et al, 2005; Glinka et al, 2007; reviewed in Kim et al, 2006). RSPO proteins enhance signaling in the presence of WNT ligand and have been shown to bind to the leucine-rich repeat containing G protein coupled receptors (LGR) 4, 5 and 6 (Kim et al, 2005; Binnerts et al, 2007; Carmon et al, 2011; de Lau et al, 2011). RSPO:LGR complexes are postulated to potentiate WNT-dependent signaling in a number of potentially overlapping mechanisms. RSPO proteins enhance WNT-mediated phosphorylation of LRP6 in HEK293 cells (Wei et al, 2007; Binnerts et al, 2007; Carmon et al, 2011). A recent report suggests that this effect may be mediated in part by downregulating the levels of ZNFR3 at the plasma membrane. ZNFR3 is an E3 ubiquitin ligase that has been shown to ubiquitinate FZD and to promote internalization of FZD and LRP6. In the presence of RSPO:LGR, ZNFR3 itself is targeted for internalization, allowing enhanced signaling through the WNT receptor complex (Yao et al, 2012).
RSPO [extracellular region] + LGR [plasma membrane] -> RSPO:LGR [plasma membrane]
Where:
  RSPO = any of RSPO1, RSPO2, RSPO3, RSPO4
  LGR = any of LGR4, LGR5, LGR6
  RSPO:LGR = complex of LGR, RSPO
References, PMID: 21909076, 21693646, 16109882, 17804805, 16357527, 21727895, 17400545, 22575959
Followed by: step 5

(5) RSPO:LGR binds ZNRF3
RSPO1-4 increase the levels of FZD and LRP6 receptors and decrease the amount of ZNRF3 at the plasma membrane. RSPO-induced internalization of ZNRF3 depends on LGR and the ubiquitin ligase activity of ZNRF3, and RSPO has been shown to bind directly to the extracellular region of ZNRF3 in an LGR-independent manner. These data are consistent with a model where RSPO promotes an interaction between ZNRF3 and LGR proteins that is required for downregulation of the ubiquitin ligase. In support of this model, artificial dimerization of ZNRF3 and LGR bypasses the requirement for RSPO in ZNRF3 internalization (Hao et al, 2012).
RSPO:LGR + ZNRF3,RNF43 -> RSPO:LGR:ZNRF3,RNF43
Compartment: plasma membrane
Where:
  RSPO:LGR:ZNRF3,RNF43 = complex of RSPO:LGR, ZNRF3,RNF43
References, PMID: 22575959
Followed by: step 6

(6) ZNRF3 autoubiquitinates to promote its internalization
Mutation of the RING domain of ZNRF3 abrogates membrane clearance of the ubiquitin ligase, suggesting that its internalization depends on auto-ubiquitination (Hao et al, 2012).
ubiquitin [cytosol] + RSPO:LGR:ZNRF3,RNF43 [plasma membrane] -> RSPO:LGR:ub-ZNRF3,RNF43 [plasma membrane]
Enzyme or catalyst: RSPO:LGR:ZNRF3,RNF43 [plasma membrane], ubiquitin protein ligase activity (EC 2.3.2.-)
Where:
  RSPO:LGR:ub-ZNRF3,RNF43 = complex of ub-ZNRF3,RNF43, LGR, RSPO
  ub-ZNRF3,RNF43 = any of ub-ZNRF3, ub-RNF43
  ub-ZNRF3: with ubiquitinylated lysine
  ub-RNF43: with ubiquitinylated lysine
References, PMID: 22575959

Members (21): FZD4, FZD5, FZD6, FZD8, LGR4, LGR5, LGR6, LRP5, LRP6, RNF43, RPS27A, RSPO1, RSPO2, RSPO3, RSPO4, UBA52, UBB, UBC, USP8, WNT3A, ZNRF3

Pathway: Regulation of FZD by ubiquitination
Reactome R-HSA-4641263

Part of: TCF dependent signaling in response to WNT

WNT responsiveness is influenced by expression levels of FZD and LRP proteins. Levels of these receptors at the cell surface are regulated in part by endocytosis, but the mechanisms are not fully elucidated (Garliardi et al, 2008). A number of recent studies have identified a role for ubiquitination in the localization and turnover of WNT receptors at the plasma membrane. ZNRF3 and RNF43 are E3 ligases that have been shown to ubiquitinate FZD proteins and promote their lysosomal degradation, while the deubiquitinating enzyme USP8 promotes recycling of the receptor back to the plasma membrane (Hao et al, 2012; Mukai et al, 2010). This balance of ubiquitination and deubiquitination is in turn regulated by the R-spondin (RSPO) proteins, agonists of WNT signaling which appear to act by downregulating ZNRF3 and RNF43, thus potentiating both canonical and non-canonical pathways (Hao et al, 2012; reviewed in Abo and Clevers, 2012; Fearon and Spence, 2012, Papartriantafyllou, 2012).
References, PMID: 22617469, 17908284, 22965053, 22575959, 20495530, 23058807